Relations of Homo sapiens RN7SL1 in Comparative Toxicogenomics Database, through Pathway Commons
This database curates links between chemicals and genes. Its gene-to-gene pairs are inferred by rule, often only because both genes are linked to the same chemical, so the cited papers may not show a direct effect.

RN7SL1 has its expression controlled by NAT10 [PMID 35877022].
RN7SL1 is affected by N-methyl-4-phenylpyridinium [PMID 24810058]; chloropicrin [PMID 26352163]; doxorubicin [PMID 29803840]; ethanol [PMID 31059573]; perfluorooctanoic acid [PMID 36326898]; picene [PMID 32251684]; sodium arsenite [PMID 29301061].